Mulberry2020 - Three-layered, self-organizing multicellular structure where all cells randomly belong to one of the two genotypes (BioModels MODEL2009210002)

This model generates a three-layered, multicellular structure from a simple cell-cell signaling model. The cell signaling model is described by a system of ordinary differential equations, and is coupled with a cellular potts model. The model is in the MorpheusML format (https://morpheus.gitlab.io). The model will initialize with a random configuration of cells (which can be one of two types) which will then self-organize to form a three-layered structure. This file was used to produce Figure 7 in Mulberry and Keshet, 2020.
Publication: Self-organized multicellular structures from simple cell signaling: a computational model | Nicola Mulberry, Leah Edelstein-Keshet | Physical Biology , 8/ 2020 , DOI: 10.1088/1478-3975/abb2dc | Simon Fraser University, University of British Columbia | Recent synthetic biology experiments reveal that signaling modules designed to target cell-cell adhesion enable self-organization of multicellular structures [Toda, 2018]. Changes in homotypic adhesion that arise through contact-dependent signaling networks result in sorting of an aggregate into two- or three-layered structures. Here we investigate the formation, maintenance, and robustness of such self-organization in the context of a computational model. To do so, we use an established model for Notch/Ligand signaling within cells to set up differential E-cadherin expression. This signaling model is integrated with the Cellular Potts Model to track state changes, adhesion, and cell sorting in a group of cells. The resulting multicellular structures are in accordance with those observed in the experimental reference. In addition to reproducing these experimental results, we track the dynamics of the evolving structures and cell states to understand how such morphologies are dynamically maintained. This appears to be an important developmental principle that was not emphasized in previous models. Our computational model facilitates more detailed understanding of the link between intra- and intercellular signaling, spatio-temporal rearrangement, and emergent behaviour at the scale of hundred(s) of cells.

Format: MorpheusML